Reaction: 1,2-Diacyl-sn-glycerol(20:5(5Z,8Z,11Z,14Z,17Z)/16:4(6Z,9Z,12Z,15Z)) + Digalactosyl-diacylglycerol(16:1(9Z)/16:0) = 1,2-Diacyl-3-O-galactosyl-sn-glycerol(16:1(9Z)/16:0) + 1,2-Diacyl-3-O-galactosyl-sn-glycerol(20:5(5Z,8Z,11Z,14Z,17Z)/16:4(6Z,9Z,12Z,15Z))
Not balanced or not checked.
Compounds:
- 1,2-Diacyl-sn-glycerol(20:5(5Z,8Z,11Z,14Z,17Z)/16:4(6Z,9Z,12Z,15Z)) (MNXM1091567; biggM:12dgr205n3164n1)
- Digalactosyl-diacylglycerol(16:1(9Z)/16:0) (MNXM1092839; biggM:dgdg1619Z160)
- 1,2-Diacyl-3-O-galactosyl-sn-glycerol(16:1(9Z)/16:0) (MNXM1093366; biggM:mgdg1619Z160)
- 1,2-Diacyl-3-O-galactosyl-sn-glycerol(20:5(5Z,8Z,11Z,14Z,17Z)/16:4(6Z,9Z,12Z,15Z)) (MNXM1093381; biggM:mgdg205n3164n1)

The same reaction in each source database:
- BiGG: Digalactosyl-diacylglycerol(16:1(9Z)/16:0) + 1,2-Diacyl-sn-glycerol(20:5(5Z,8Z,11Z,14Z,17Z)/16:4(6Z,9Z,12Z,15Z)) = 1,2-Diacyl-3-O-galactosyl-sn-glycerol(16:1(9Z)/16:0) + 1,2-Diacyl-3-O-galactosyl-sn-glycerol(20:5(5Z,8Z,11Z,14Z,17Z)/16:4(6Z,9Z,12Z,15Z))

Names: Galactolipid galactosyltransferase(16:1(9Z)/16:0)

Source identifiers: BiGG GGGT_HDE_PALM_17_h
MetaNetX MNXR157666
